USP16 (Homo sapiens): relations recorded in PhosphoSitePlus

USP16 has its phosphorylation controlled by CDK1 [PMID 15302935, 18669648, 19413330, 19664994, 19690332, 20058876 and 16 more]; PLK1 [PMID 24013421, 26323689]; TTK [PMID 15302935, 18452278, 18669648, 19413330, 19651622, 19664994 and 31 more].